MNXR148304: triacetolactone lactonohydrolase

Reaction: H(+) + 3,5-dioxohexanoate = triacetate lactone + H2O
Mass and charge balanced.
Compounds:
- H(+) (MNXM1; mnx:PROTON), H, charge 1, SMILES [H+]
- 3,5-dioxohexanoate (MNXM737028; chebi:57814), C6H7O4, charge -1, SMILES CC(=O)CC(=O)CC(=O)[O-]
- triacetate lactone (MNXM3376; chebi:16458), C6H6O3, charge 0, SMILES CC1=CC(O)=CC(=O)O1
- H2O (WATER; mnx:WATER), H2O, charge 0, SMILES [H]O[H]
EC numbers: 3.1.1.38 (triacetate-lactonase)

The same reaction in each source database:
- KEGG R03702 (triacetolactone lactonohydrolase): Triacetate lactone + H2O <=> Triacetate
- MetaCyc RXN-20777: triacetate lactone + H2O => 3,5-dioxohexanoate
- Rhea 22260: triacetate lactone + H2O = 3,5-dioxohexanoate + H(+)
